Caption: Proposed mechanism underlying the neuroprotective effects of genistein against neuropathological insults of Alzheimer’s disease. In the amyloidogenic pathway, cleavage of amyloid precursor protein (APP) by β- and γ-secretases produces Aβ peptides, whereas in the non-amyloidogenic pathway, cleavage of APP by α- and γ-secretases provoke the formation of p3 and APP intracellular domain (AICD). Protein kinase C (PKC) signaling pathway including mitogen-activated protein kinase (MAPK) and extracellular signal-regulated kinase 1 and 2 (ERK1/2), activated by genistein, activates the non-amyloidogenic pathway of APP cleavage by increasing α-secretase activity. In the amyloidogenic pathway, genistein inhibits the formation of Aβ peptides by decreasing γ-secretase. Further, genistein reduces Tau-mediated pathology by decreasing intracellular calcium concentrations, inhibiting oxidative stress-mediated neuronal damage and death by inhibiting the reactive oxygen species (ROS) released from mitochondria and promoting autophagic clearance of aggregate-prone proteins []. Figure adapted from Uddin and Kabir [].
Paper: Current Perspectives on the Beneficial Effects of Soybean Isoflavones and Their Metabolites for Humans. Il-Sup Kim. Antioxidants (Basel). 2021 Jul;10(7):1064. PMC8301030, F5
Pathway figure: Current Perspectives on the Beneficial Effects of Soybean Isoflavones and Their Metabolites for Humans
